The myogenic response in isolated rat cerebrovascular arteries: a smooth muscle cell model (CellML model, repository biosimulations/biosimulations-physiome)

Publication: PMID 12900184, PMID 11709436

This model does not run in OpenCell or COR due to missing parameter values.
ABSTRACT: Previous models of the cerebrovascular smooth muscle cell have not addressed the interaction between the electrical, chemical, and mechanical components of cell function during the development of active tension. These models are primarily electrical, biochemical or mechanical in their orientation, and do not permit a full exploration of how the smooth muscle responds to electrical or mechanical forcing. To address this issue, we have developed a new model that consists of two major components: electrochemical and chemomechanical subsystem models of the smooth muscle cell. Included in the electrochemical model are models of the electrophysiological behavior of the cell membrane, fluid compartments, Ca2+ release and uptake by the sarcoplasmic reticulum (SR), and cytosolic Ca2+ buffering, particularly by calmodulin (CM). With this subsystem model, we can study the mechanics of the production of intracellular Ca2+ transient in response to membrane voltage clamp pulses. The chemomechanical model includes models of: (a) the chemical kinetics of myosin phosphorylation, and the formation of phosphorylated (cycling) myosin cross-bridges with actin, as well as attached (non-cycling) latch-type cross-bridges; and (b) a model of force generation and mechanical coupling to the contractile filaments and their attachments to protein structures and the skeletal framework of the cell. The two subsystem models are tested independently and compared with data. Likewise, the complete (combined) cell model responses to voltage pulse stimulation under isometric and isotonic conditions are calculated and compared with measured single cell length-force and force-velocity data obtained from literature. This integrated cell model provides biophysically based explanations of electrical, chemical, and mechanical phenomena in cerebrovascular smooth muscle, and has considerable utility as an adjunct to laboratory research and experimental design.
The original paper reference is cited below:
The myogenic response in isolated rat cerebrovascular arteries: smooth muscle cell model, Jin Yang, John W. Clark Jr., Robert M. Bryan, and Claudia Robertson, 2003, Medical Engineering and Physics, 25, 691-709. PubMed ID: 12900184

Component membrane
  values: V = -56.1257 millivolt, R = 8314 millijoule per mole kelvin, T = 293 kelvin, F = 96487 coulomb per mole
  d(V)/dtime = (-1) / Cm * (i_Ca_L + i_K + i_K_Ca + i_Ki + i_M + i_NaCa + i_NaK + i_CaP + i_B)
Component L_type_calcium_current
  values: g_Ca_L = 1.4151 nanoS
  i_Ca_L = g_Ca_L * d * f * (V - E_Ca_L)
  E_Ca_L = R * T / (2 * F) * ln(Ca_o / Ca_i)
Component L_type_calcium_current_d_gate
  values: d = 0.00046
  d_infinity = 1 / (1 + exp((-(V + 1.878)) / 7.5704))
  tau_d = 2.8928 * exp(-((V + 8.6344) / 12.3884)^2) + 2.4343
  d(d)/dtime = (d_infinity - d) / tau_d
Component L_type_calcium_current_f_gate
  values: ff = 1
  f_infinity = 1 / (1 + exp((V + 29.3188) / 1.5389))
  tau_ff = 295.594 * exp(-((V - 4.7187) / 112.545)^2) + 23.1907
  d(ff)/dtime = (f_infinity - ff) / tau_ff
  f = 0.74 * ff + 0.26
Component calcium_activated_potassium_current
  values: g_K_Ca = 0.5 nanoS
  i_K_Ca = g_K_Ca * P_K_Ca * (V - E_K)
  E_K = R * T / F * ln(K_o / K_i)
Component calcium_activated_potassium_current_P_K_Ca_gate
  values: Ps = 0.00032, Pf = 0.00032, tau_Ps = 11.5 millisecond, tau_Pf = 0.5 millisecond, V_1_2_K_Ca = 20.5 millivolt
  Po_infinity = 1 / (1 + exp((-(V - V_1_2_K_Ca)) / 21.7))
  V_1_2_K_Ca = (-45) * log10(Ca_i) - 198.55
  Pf_infinity = Ps_infinity - Po_infinity
  d(Pf)/dtime = (Pf_infinity - Pf) / tau_Pf
  d(Ps)/dtime = (Ps_infinity - Ps) / tau_Ps
  P_K_Ca = 0.65 * Pf + 0.35 * Ps
Component delayed_rectifier_current
  values: g_K = 9.8325 nanoS
  i_K = g_K * Pk^2 * (V - E_K)
Component delayed_rectifier_current_Pk_gate
  values: P1 = 0.0159, P2 = 0.0159, V_1_2 = -1.77 millivolt, k = 14.52
  Pk_infinity = 1 / (1 + exp((-(V - V_1_2)) / k))
  tau_P1 = 210.987 * exp(-((V + 214.335) / 195.35)^2) - 20.5866
  tau_P2 = 821.395 * exp(-((V + 31.5891) / 27.4568)^2) - 0.1892
  d(P2)/dtime = (Pk_infinity - P2) / tau_P2
  d(P1)/dtime = (Pk_infinity - P1) / tau_P1
  Pk = 0.58 * P1 + 0.42 * P2
Component stretch_sensitive_current
  values: Am = 1.3863e-05 cm2, P_Na = 2, P_Ca = 1, P_K = 3, sigma_1_2 = 204 mmHg, k_sigma = 2.03 mmHg
  i_M = i_M_K + i_M_Na + i_M_Ca
  i_M_K = Am * Pm * F^2 * V / (R * T) * P_K * (K_o - K_i * exp(F * V / (R * T))) / (1 - exp(F * V / (R * T)))
  i_M_Na = Am * Pm * F^2 * V / (R * T) * P_Na * (Na_o - Na_i * exp(F * V / (R * T))) / (1 - exp(F * V / (R * T)))
  i_M_Ca = Am * Pm * F^2 * V / (R * T) * 2^2 * P_Ca * (Ca_o - Ca_i * exp(F * V / (R * T))) / (1 - exp(F * V / (R * T)))
  Pm = 1 / (1 + exp((-(sigma - sigma_1_2)) / k_sigma))
Component inward_rectifier_current
  values: G_Ki = 0.145, V_1_2_Ki = 31.5 millivolt, n_Ki = 0.5, A = 25.19 mV per logmM, B = 112.29 millivolt
  i_Ki = g_max_Ki * (V - E_K) / (1 + exp((-(V - V_1_2_Ki)) / 28.89))
  g_max_Ki = G_Ki * K_o * n_Ki
  V_1_2_Ki = A * log10(K_i) + B
Component calcium_pump
  i_CaP = I_Ca_P * CaCM / (CaCM + K_CaCM)
Component sodium_potassium_pump
  i_NaK = I_NaK * K_o / (K_o + Km_Ko) * Na_i^1.5 / (Na_i^1.5 + Km_Nai^1.5) * (V + 150) / (V + 200)
Component sodium_calcium_exchanger
  i_NaCa = g_NaCa * (Na_i^3 * Ca_o * phi_F - Na_o^3 * Ca_i) / (1 + Na_o^3 * Ca_i * phi_R + Na_i^3 * Ca_o)
  phi_F = exp(gamma * V * F / (R * T))
  phi_R = exp((1 - gamma) * V * F / (R * T))
Component background_currents
  values: g_Nab = 0.01 nanoS, g_Cab = 0.012 nanoS, g_Kb = 0.01 nanoS
  i_B = i_B_Na + i_B_Ca + i_B_K
  i_B_Na = g_Nab * (V - E_Na)
  i_B_Ca = g_Cab * (V - E_Ca)
  i_B_K = g_Kb * (V - E_K)
  E_Na = R * T / F * ln(Na_o / Na_i)
  E_Ca = R * T / (2 * F) * ln(Ca_o / Ca_i)
Component extracellular_ionic_concentrations
  values: Na_o = 140 millimolar, Ca_o = 2 millimolar, K_o = 5 millimolar
Component intracellular_ionic_concentrations
  values: Na_i = 5.06 millimolar, Ca_i = 100.92 nanomolar, K_i = 91.03 millimolar, S_CM_Ca = 0.1 millimolar, S_CM_cal = 0.072 millimolar, B_F_Ca = 0.4 millimolar, B_F_cal = 0.336 millimolar, Vol_Ca = 0.7 picol, Vol_i = 1 picol
  d(Na_i)/dtime = (-(3 * i_NaK + 3 * i_NaCa + i_B_Na + i_M_Na)) / (F * Vol_i)
  d(K_i)/dtime = (-(i_K + i_K_Ca + i_Ki + i_B_K + i_M_K - 2 * i_NaK)) / (F * Vol_i)
  d(Ca_i)/dtime = (-(i_Ca_L + i_CaP + i_B_Ca + i_M_Ca + i_up - (2 * i_NaCa + i_rel))) / (2 * F * Vol_Ca) + delta_S_CM_cal + delta_B_F_cal
  d(S_CM_cal)/dtime = delta_S_CM_cal
  delta_S_CM_cal = k_1 * CaS_CM - k1 * Ca_i * S_CM_cal
  CaS_CM = CaCM
  CaCM = S_CM_Ca - S_CM_cal
  d(B_F_cal)/dtime = delta_B_F_cal
  delta_B_F_cal = k_d * CaB_F - kd * Ca_i * B_F_cal
  CaB_F = B_F_Ca - B_F_cal
Component calcium_fluxes_in_the_SR
  values: Ca_up = 0.5687 millimolar, I_up = 200 picoA, tau_rel = 0.0333 millisecond, tau_tr = 1000 millisecond, Vol_u = 0.07 picol, Vol_r = 0.07 picol, Km_up = 0.08 micromolar
  i_up = I_up * Ca_i / (Ca_i + Km_up)
  i_tr = (Ca_u - Ca_r) * 2 * F * Vol_u / tau_tr
  i_rel = R10^2 * (Ca_u - Ca_r) * 2 * F * Vol_r / tau_rel
  d(Ca_up)/dtime = (i_up - i_tr) / (2 * F * Vol_u)
  d(Ca_r)/dtime = (i_tr - i_rel) / (2 * F * Vol_r)
Component CICR_mechanism_of_the_SR
  values: R10 = 0.0033, R00 = 0.001196, R01 = 0.9955, R11 = 4e-06, Kr1 = 2500 third order rate constant, Kr2 = 1.05 second order rate constant, Kr1_ = 0.0076 first order rate constant, Kr2_ = 0.084 first order rate constant
  R00 = Kr1_ * R10 + Kr2_ * R01 - (Kr1 * Ca_i^2 + Kr2 * Ca_i) * R00
  R10 = Kr1 * Ca_i^2 * R00 + Kr2_ * R11 - (Kr2 * Ca_i + Kr1_) * R10
  R11 = Kr1 * Ca_i^2 * R01 + Kr2 * Ca_i * R10 - (Kr2_ + Kr1_) * R11
  R01 = Kr1_ * R11 + Kr2 * Ca_i * R00 - (Kr1 * Ca_i^2 + Kr2_) * R01
Component smooth_muscle_contraction
  values: K_CaCM = 1.78e-07, AM = 0.2798, AMp = 0.0627, Mp = 0.0476, M = 0.6099, K2 = 0.4 first order rate constant, K3 = 1.8 first order rate constant, K4 = 0.1 first order rate constant, K5 = 0.4 first order rate constant, K7 = 0.045 first order rate constant
  M = K2 * Mp + K7 * AM - K1 * M
  Mp = K1 * M + K4 * AMp - (K2 + K3) * Mp
  AMp = K6 * AM + K3 * Mp - (K5 + K4) * AMp
  AM = K5 * AMp - (K7 + K6) * AM
  K1 = K6
  K6 = CaCM^2 / (CaCM^2 + K_CaCM^2)
Component passive_force
  values: kp = 0.1 microN, alpha_p = 0.1, l0 = 40 micrometre
  Fp = kp * (exp(alpha_p * (lc - l0) / l0) - 1)
Component cross_bridge_elasticity
  values: beta = 7.5, lopt = 100 micrometre, kx1 = 12.5 microN per micrometre, kx2 = 8.8 microN per micrometre, lx = 89.6 micrometre
  Fx = (kx1 * AMp + kx2 * AM) * lx * exp((-beta) * ((la - lopt) / lopt)^2)
Component active_force_generation
  values: vx = 5 micrometre per ms, fAMp = 1.3 microN ms per micrometre, fAM = 85.5 microN per micrometre
  Fa = (fAMp * AMp * (vx + ia) + fAM * AM * ia) * exp((-beta) * ((la - lopt) / lopt)^2)
Component series_viscoelastic_force
  values: ks = 0.2 microN, alpha_s = 4.5, ls = 37.05 micrometre, ls0 = 30 micrometre, mu_s = 0.01 microN ms per micrometre
  Fs = mu_s * delta_ls + ks * (exp(alpha_s * (ls - ls0) / ls0) - 1)
  d(ls)/dtime = delta_ls